gb:ck139976 (ZFIN:ZDB-GENE-180614-1)
GO-CAM causal activity model. Organism: Danio rerio.

Annotated activities:
- ZDB-GENE-180614-1 acts causally upstream of or within response to steroid hormone [expression pattern: PMID 28265462]